para-nitrobenzyl esterase
KEGG ortholog K03929
Symbol: pnbA
EC: 3.1.1.-

Functional classification:
KEGG Orthology (KO) > Not Included in Pathway or Brite > Unclassified: metabolism > Enzymes with EC numbers

Genes in model organisms:
Bacillus subtilis subsp. subtilis 168: pnbA
Mycobacterium tuberculosis H37Rv: lipT

Cross-references:
COG: COG2272
CAZy: CE10

References:
Zock J et al. The Bacillus subtilis pnbA gene encoding p-nitrobenzyl esterase: cloning, sequence and high-level expression in Escherichia coli. Gene 151:37-43 (1994) PMID:7828905
